Pathway figure: Glutamate Metabolic Pathways in Retinal Degeneration
Paper: Müller Cell Metabolic Signatures: Evolutionary Conservation and Disruption in Disease. Rebecca L. Pfeiffer, et al. Trends Endocrinol Metab. ;31(4):320-329. PMC7188339, F3

Caption: Tan rectangle indicates the Müller cell boundaries, with brown box indicating mitochondria. Red markings indicate changes to the normal pathway uncovered by retinal degeneration and remodeling. (A) Reduction in glutamate transport by excitatory amino acid transporter 1 (EAAT1). (B) Increase in GDH pathway forming α-ketoglutarate. (C) Uncovering of another transaminase pathway in the absence of glutamine synthetase expression.
